Pyridoxine 5'-phosphate biosynthesis in Novosphingobium aromaticivorans (Sphingomonas aromaticivorans)

Class: Cofactor biosynthesis

Sub-pathway: pyridoxine 5'-phosphate from D-erythrose 4-phosphate
Step 4 of 5: Putative 4-hydroxythreonine-4-phosphate dehydrogenase, UniProt O85987, EC 1.1.1.262
  4-(phosphooxy)-L-threonine + NAD(+) = 3-amino-2-oxopropyl phosphate + CO2 + NADH [RHEA:32275]
  Cofactors: Zn(2+), Mg(2+), Co(2+)
  Location: Cytoplasm
  Function: Catalyzes the NAD(P)-dependent oxidation of 4-(phosphooxy)-L-threonine (HTP) into 2-amino-3-oxo-4-(phosphooxy)butyric acid which spontaneously decarboxylates to form 3-amino-2-oxopropyl phosphate (AHAP).
  Evidence for the pathway: by similarity
